15R-methyl prostaglandin D2
Homo sapiens, Comparative Toxicogenomics Database, MeSH C532725

Interactions in context:
- 15R-methyl prostaglandin D2 binds to and results in increased activity of PTGDR2 protein (PMID 16256979)
- ramatroban inhibits the reaction [15R-methyl prostaglandin D2 binds to and results in increased activity of PTGDR2 protein] (PMID 16256979)
